TOR1AIP1 (torsin A interacting protein 1)
Signalling relations curated in SPIKE. Organism: Homo sapiens.

Upstream: ATM regulates (effect not stated) TOR1AIP1 by phosphorylation [Matsuoka 2007, PMID 17525332]